Butanoate metabolism (pathway)

ModelSEED model template for microbial. Each reaction is followed by the functional roles that bring it into a model.

NAD + D-Malate => NADH + CO2 + Pyruvate (rxn00160; conditional)
  requires: (Tartrate decarboxylase (EC 4.1.1.73) AND D-malic enzyme (EC 1.1.1.83)) OR D-malate dehydrogenase (decarboxylating) (EC 1.1.1.83)
NAD + CoA + Butanal <=> NADH + H+ + Butyryl-CoA (rxn00869; conditional)
  requires: butanal dehydrogenase (EC 1.2.1.57)
Phosphate + Butyryl-CoA <=> CoA + Butanoylphosphate (rxn00871; conditional)
  requires: phosphotransbutyrylase (EC 2.3.1.19)
ATP + Butyrate <=> ADP + Butanoylphosphate (rxn01236; conditional)
  requires: Butyrate kinase (EC 2.7.2.7)
NADP + CoA + Butanal <=> NADPH + H+ + Butyryl-CoA (rxn00870; conditional)
  requires: butanal dehydrogenase (EC 1.2.1.57)
Acetate + Butyryl-CoA <=> Acetyl-CoA + Butyrate (rxn00875; conditional)
  requires: Acetyl-CoA:acetoacetyl-CoA transferase, alpha subunit (EC 2.8.3.8) AND Acetyl-CoA:acetoacetyl-CoA transferase, beta subunit (EC 2.8.3.8)
ATP + CoA + Butyrate <=> PPi + AMP + Butyryl-CoA (rxn00873; conditional)
NAD + 4-Hydroxybutanoate <=> NADH + H+ + 4-Oxobutanoate (rxn01201; conditional)
  requires: NAD-dependent 4-hydroxybutyrate dehydrogenase (EC 1.1.1.61) OR 4-hydroxybutyrate dehydrogenase (EC 1.1.1.61)
NADPH + H+ + Succinyl-CoA <=> NADP + CoA + 4-Oxobutanoate (rxn16140; conditional)
NADP + 4-Hydroxybutanoate <=> NADPH + H+ + 4-Oxobutanoate (rxn16141; gapfilling)
NAD + (S,S)-2,3-Butanediol <=> NADH + H+ + ACTN (rxn01686; conditional)
  requires: (S,S)-butanediol dehydrogenase (EC 1.1.1.76)
NAD + ACTN <=> NADH + H+ + DTYL (rxn01685; conditional)
  requires: Acetoin (diacetyl) reductase (EC 1.1.1.5) OR diacetyl reductase [(S)-acetoin forming] (EC 1.1.1.304)
NAD + (R)-Acetoin <=> NADH + H+ + DTYL (rxn15373; conditional)
  requires: diacetyl reductase [(R)-acetoin forming] (EC 1.1.1.303)
D-Malate <=> H2O + Maleate (rxn01745; conditional)
Maleate <=> Fumarate (rxn00803; conditional)
NAD + BDOH <=> NADH + H+ + ACTN (rxn02112; conditional)
  requires: 2,3-butanediol dehydrogenase, S-alcohol forming, (R)-acetoin-specific (EC 1.1.1.4) OR 2,3-butanediol dehydrogenase, R-alcohol forming, (R)- and (S)-acetoin-specific (EC 1.1.1.4) OR (R,R)-butanediol dehydrogenase (EC 1.1.1.4)
ACTN <=> (S)-Acetoin (rxn02115; conditional)
(S)-3-Hydroxybutyryl-CoA <=> (R)-3-Hydroxybutanoyl-CoA (rxn02345; conditional)
  requires: 3-hydroxybutyryl-CoA epimerase (EC 5.1.2.3)
(R)-3-Hydroxybutanoyl-CoA <=> CoA + Poly-beta-hydroxybutyrate (rxn15455; conditional)
H2O + Poly-beta-hydroxybutyrate <=> H+ + (R)-3-((R)-3-Hydroxybutanoyloxy)butanoate + ((R)-3-Hydroxybutanoyl)(n-2) (rxn06858; conditional)
H2O + (R)-3-((R)-3-Hydroxybutanoyloxy)butanoate <=> H+ + 2 (R)-3-Hydroxybutanoate (rxn00038; conditional)
  requires: D(-)-3-hydroxybutyrate oligomer hydrolase (EC 3.1.1.22)
NAD + (R)-3-Hydroxybutanoate <=> NADH + H+ + Acetoacetate (rxn00992; conditional)
  requires: D-beta-hydroxybutyrate dehydrogenase (EC 1.1.1.30) OR 3-hydroxybutyrate dehydrogenase (EC 1.1.1.30)
ATP + CoA + Acetoacetate => PPi + AMP + Acetoacetyl-CoA (rxn00988; conditional)
  requires: Acetoacetyl-CoA synthetase (EC 6.2.1.16) OR (Long-chain-fatty-acid--CoA ligase (EC 6.2.1.3) AND Acetoacetyl-CoA synthetase [leucine] (EC 6.2.1.16))
H2O + Acetoacetyl-CoA <=> CoA + H+ + Acetoacetate (rxn00989; conditional)
Acetoacetate <=> H2O + 3-Butynoate (rxn00996; conditional)
NADH + H+ + Butanal <=> NAD + n-Butanol (rxn02527; conditional)
  requires: NADH-dependent butanol dehydrogenase B (EC 1.1.1.-) AND NADH-dependent butanol dehydrogenase A (EC 1.1.1.-)
NADPH + H+ + Butanal <=> NADP + n-Butanol (rxn02528; gapfilling)
H2O + Glutaconyl-1-CoA <=> 2-Hydroxyglutaryl-CoA (rxn02768; conditional)
Acetyl-CoA + 2-Hydroxyglutarate <=> Acetate + 2-Hydroxyglutaryl-CoA (rxn02810; conditional)
Acetyl-CoA + 4-Hydroxybutanoate <=> Acetate + 4-Hydroxybutyryl-CoA (rxn03641; conditional)
  requires: 4-hydroxybutyrate:acetyl-CoA CoA transferase (EC 2.3.1.-)
4-Hydroxybutyryl-CoA <=> H2O + 3-Butenoyl-CoA (rxn03642; conditional)
  requires: 4-hydroxybutanoyl-CoA dehydratase (EC 4.2.1.-)
3-Butenoyl-CoA <=> Crotonyl-CoA (rxn02171; conditional)
  requires: Vinylacetyl-CoA Delta-isomerase (EC 5.3.3.3)
Crotonyl-CoA + FADH2 => FAD + Butyryl-CoA (rxn00872; conditional)
  requires: Isovaleryl-CoA dehydrogenase (EC 1.3.99.10)
FAD + 2-Hydroxyglutarate <=> 2-Oxoglutarate + FADH2 (rxn02519; conditional)
  requires: 2-hydroxyglutarate dehydrogenase (EC 1.1.99.2)
FAD + (R)-2-Hydroxyglutarate => 2-Oxoglutarate + FADH2 (rxn15407; gapfilling)
Acetyl-CoA + (R)-2-Hydroxyglutarate <=> Acetate + 2-Hydroxyglutaryl-CoA (rxn15438; gapfilling)
Acetyl-CoA + (S)-2-Hydroxyglutarate <=> Acetate + 2-Hydroxyglutaryl-CoA (rxn15439; gapfilling)
H2O + NAD + 3-Butyn-1-al <=> NADH + 2 H+ + 3-Butynoate (rxn03468; gapfilling)
H+ + (S)-2-Acetolactate => CO2 + (R)-Acetoin (rxn15383; conditional)
NAD + (R,S)-2,3-butanediol <=> NADH + H+ + (R)-Acetoin (rxn21329; gapfilling)
NAD + (R,S)-2,3-butanediol <=> NADH + H+ + ACTN (rxn21328; gapfilling)
H2O + Pyrroloquinoline-quinone + 3-Butyn-1-al <=> H+ + PQQH2 + 3-Butynoate (rxn03469; gapfilling)
PQQH2 + 3-Butyn-1-al <=> Pyrroloquinoline-quinone + 3-Butyn-1-ol (rxn03470; gapfilling)
FAD + (S)-2-Hydroxyglutarate => 2-Oxoglutarate + FADH2 (rxn15408; gapfilling)